Automatic matches of the figure's words to Homo sapiens gene names (unchecked): TGFB3, TGFB1, TGFB2

Caption: Results from our recent studies demonstrate that CNS drug delivery can be modified by targeting specific molecular structures of the BBB during pathophysiological stress such as H/R. TJ functional integrity can be maintained by scavenging ROS with an antioxidant drug such as TEMPOL. Targeting the TJ provides an opportunity to prevent blood-to-brain solute leak during ischemic stroke, thereby enabling control of CNS drug concentrations. In situations where increased uptake of therapeutics into the brain may be desirable, transporters such as Oatp1a4 can be targeted. Oatp1a4 facilitates brain delivery of drugs that may exhibit efficacy in treatment of ischemic stroke such as statins and opioid peptide analgesics. The TGF-β signalling pathway offers an opportunity to control both TJs and transporters by targeting TGF-β receptors (i.e., ALK1, ALK5) with small molecule therapeutics such as SB431542. Although P-gp is also a critical determinant of CNS drug delivery, caution must be exercised when targeting this transporter to enable greater uptake of therapeutic agents into brain parenchyma. This warning arises from evidence obtained from several laboratories including our own that have shown that enhanced brain delivery of drugs can lead to CNS toxicity and unexpected adverse drug reactions.
Paper: Blood-Brain Barrier Integrity and Glial Support: Mechanisms that can be targeted for Novel Therapeutic Approaches in Stroke. Patrick T. Ronaldson, et al. Curr Pharm Des. ;18(25):3624-3644. PMC3918413, Figure 5
Pathway figure: Blood-Brain Barrier Integrity and Glial Support: Mechanisms that can be targeted for Novel Therapeutic Approaches in Stroke
